SARS-CoV-2 innate immunity evasion and cell-specific immune response
Homo sapiens pathway, WikiPathways WP5039
Classified as: disease pathway; natural killer cell; neutrophil; severe acute respiratory syndrome; immune response pathway; COVID-19; type II pneumocyte; macrophage

SARS-CoV-2 Innate immunity evasion mechanisms and cell-specific immune responses; Metabolic overview over ATII cells infection

Steps of the pathway:
- Viral particle stimulates TGFB1 (High levels of viral load stimulate TGFß production, which is locally secreted.; PMID 33391280)
- TGFB1 stimulates IgA (The increase of TGFß production induces the IgA isotype switch.; PMID 33391280)
- IgA inhibits S1 (Immunoglobulin A (IgA) can bind to the S1 domain of the SARS-CoV-2 spike protein leading to an early burst of IgA that may eliminate the virus in the respiratory mucosa and prevent the development of full adaptive immune response.; PMID 33391280)
- S1 binds ACE2 (PMID 19430490, 33335518, 33101306)
- S1 binds BSG
- IgM inhibits RBD (Immunolobulin M can bind to the RBD of the S1 domain of the SARS-CoV-2, acting as primary immune response.; PMID 33391280)
- Interferon gamma-1b stimulates P53 (TP53I3) (PMID 15580300, 33101306)
- P53 (TP53I3) leads to Antiproliferative activity
- nsp4 inhibits TRIM25
- DDX58 (RIGI) needs TRIM25
- DDX58 (RIGI) stimulates MAVS (inhibited by orf9b; PMID 33335518, 33101306)
- DMV -- dsRNA (PMID 33335518, 33101306)
- dsRNA leads to DDX58 (RIGI) (dashed line; PMID 33335518, 26579391)
- dsRNA leads to MDA5 (stimulated by LGP2 (DHX58); dashed line; PMID 33335518)
- MDA5 stimulates MAVS (inhibited by orf9b; PMID 33335518, 33101306)
- IFNB1 stimulates (IFNAR1, IFNAR2) (inhibited by N; PMID 33335518)
- IFNB1 stimulates P53 (TP53I3)
- JAK1 needs (IFNAR1, IFNAR2) (PMID 33335518)
- STAT1 {P}:STAT2 complex needs JAK1
- STAT1 {P}:STAT2 complex stimulates ISGs (inhibited by (orf3b, orf6); PMID 33335518)
- MX1 -> MX1 (transcription/translation) (stimulated by ISGs; PMID 33335518)
- IFITM1 -> IFITM1 (transcription/translation) (stimulated by ISGs; PMID 33335518)
- IFIT2 -> IFIT2 (transcription/translation) (stimulated by ISGs; PMID 33335518)
- RAE1:NUP98 complex binds orf6 (PMID 32529952, 32353859)
- M inhibits DDX58 (RIGI) (PMID 33101306, 33372174)
- M inhibits MDA5 (PMID 33101306, 33372174)
- SMAD3 stimulates SMAD3 (TGF-beta signalling pathway enhanced; Observed in SARS-CoV hypothesises to be conserved in SARS-CoV-2; PMID 33101306)
- SMAD3:P300 (EP300) complex leads to [Lung fibrosis]
- N binds LARP1 (PMID 32353859)
- LARP1 inhibits Protein synthesis
- orf3a binds CASP8 (PMID 32555321)
- CASP8 stimulates [Apoptosis]
- nsp12 binds RIPK1 (PMID 32353859)
- RIPK1 binds FADD:RIPK1 complex
- FADD:RIPK1 complex stimulates NFKB (NFKB1) (inhibited by (nsp13, N, M, nsp15, orf3a, orf9b); PMID 33101306)
- NFKB (NFKB1) is converted to NFKB (NFKB1) {P}
- cell is converted to (CXCL8, CXCL2, CXCL17)
- (CXCL8, CXCL2, CXCL17) binds CXCR2 (PMID 33101306)
- CXCR2 stimulates NETosis
- TRAF3:MAVS:TRAF6:TRADD:TRAF2:TRAF5 complex stimulates TANK
- TANK stimulates TBK1
- TBK1 -- AP-1 (AP1G1) (PMID 33101306)
- TBK1 -- IRF3 (PMID 33101306)
- AP-1 (AP1G1) is converted to AP-1 (AP1G1) {P}
- IRF3 is converted to IRF3 {P}
- cell stimulates (CXCL2, CXCL3, CXCL4 (PF4), CXCL5, CXCL6, CXCL7 (PPBP), CXCL8, CXCL9, CXCL10, CXCL11, CXCL12, CXCL13, CXCL1, CCL2, CCL3, CCL4) (PMID 32416070, 33335518)
- (CXCL2, CXCL3, CXCL4 (PF4), CXCL5, CXCL6, CXCL7 (PPBP), CXCL8, CXCL9, CXCL10, CXCL11, CXCL12, CXCL13, CXCL1, CCL2, CCL3, CCL4) stimulates Neutrophil recruitment
- IRF7 -- TBK1 (inhibited by (nsp13, N, M, nsp15, orf3a, orf9b); PMID 33101306, 32529952)
- IRF7 leads to IRF7 {P}
- IFN-I [nucleus] -> IFN-I (IFN1@) [nucleus] (transcription/translation) (stimulated by NFKB (NFKB1) {P} (itself stimulated by N); PMID 33335518)
- IFN-III [nucleus] -> IFN-III [nucleus] (transcription/translation) (stimulated by NFKB (NFKB1) {P} (itself stimulated by N); PMID 33335518)
- nucleus leads to (IL-10 (IL10), IL-6 (IL6), CCL5, TNF, CSF2) (PMID 33335518, 33101306)
- Cytotoxic Function -- KIR (KIR3DX1) (PMID 33101306)
- Cytotoxic Function -- CD16 (CD160) (PMID 33101306)
- Cytotoxic Function -- IL-6R (IL6R) (PMID 33101306)
- IL-6 (IL6) -- IL-6R (IL6R) (PMID 32416070, 31986264)
- IL-6 (IL6) binds IL-6R (IL6R)
- IL-6 (IL6) -- IL-6R (IL6R)
- IL-6R (IL6R) stimulates NETosis (PMID 33101306)
- NKG2A stimulates (LAG3, HAVCR2) (PMID 33101306)
- Viral particle binds ACE2
- nsp5 binds HDAC2 (PMID 33101306, 32353859)
- HDAC2 stimulates Regulation of MHC II expression and cytokine production
- nsp10 binds TFAP2A (PMID 33101306)
- TFAP2A stimulates Regulation of MHC II expression and cytokine production

Also drawn, without a connecting line: TLR7

Gene products (81): CXCL2, CXCL3, PF4, CXCL5, CXCL6, PPBP, CXCL8, CXCL9, CXCL10, CXCL11, CXCL12, CXCL13, CXCL1, HDAC2, CXCR2, nsp13, TRAF3, 9b, MX1, IFNB1, CD160, AP1G1, CCL2, IFNAR1, MAVS, TFAP2A, TRAF6, orf3b, IFN1@, N, RAE1, TLR7, IRF7, 3a, IL6R, IL10, LAG3, ACE2, IL6, STAT1, KIR3DX1, TRIM25, DHX58, BSG, TBK1, nsp5, IFNAR2, NKG2A, SMAD3, NFKB1, CCL5, TRADD, IFITM1, FADD, NUP98, orf6, TP53I3, TRAF2, CCL3, TNF, RIPK1, CSF2, TANK, M, nsp15, STAT2, IFIT2, EP300, TGFB1, LARP1, IRF3, TRAF5, HAVCR2, CCL4, JAK1, MDA5, CASP8, nsp10, RIGI, nsp4, CXCL17

Small molecules: Interferon gamma-1b (Wikidata Q582356)

Linked pathways: Lung fibrosis; Apoptosis
Diagram labels: Neighbouring cell; Neutrophil; Nucleus; NK cell; ATII Cell; Cytokine storm; Functional exhaustion; Macrophage; Functional dysregulation
Notes on components:
- DDX58 (RIGI): Binds to 5' PPP RNA region
Literature for components:
- TLR7: PMID 33335518
References:
- Ahmad T et al. (2020) COVID-19: The Emerging Immunopathological Determinants for Recovery or Death. Front Microbiol. PMID 33335518
- Wei, L. et al. (2020) Viral invasion and Type I interferon response characterize the immunophenotypes during COVID-19 infection Epub ahead of print. DOI 10.2139/ssrn.3555695
- Wang K et al. (2020) SARS-CoV2 invades host cells via a el route: CD147-spike protein bioRxiv. DOI 10.1101/2020.03.14.988345
- Porta C et al. (2005) Interferons alpha and gamma induce p53-dependent and p53-independent apoptosis, respectively. Oncogene. PMID 15580300
- Gordon, D. E. et al. (2020) A SARS-CoV-2 protein interaction map reveals targets for drug repurposing Nature. PMID 32353859
- Ren Y et al. (2020) The ORF3a protein of SARS-CoV-2 induces apoptosis in cells. Cell Mol Immunol. PMID 32555321
- Huang M et al. (2014) Recent advances in the anti-HCV mechanisms of interferon. Acta Pharm Sin B. PMID 26579391
- Yuen, C. K. et al. (2020) SARS-CoV-2 nsp13, nsp14, nsp15 and orf6 function as potent interferon antagonists. Emerg. Microbes Infect.. PMID 32529952
- Hadjadj, J. et al. (2020) Impaired type I interferon activity and exacerbated inflammatory responses in severe Covid-19 patients. medRxiv. DOI 10.1101/2020.04.19.20068015
- Chun-Kit Yuen et al. (2020) SARS-CoV-2 nsp13, nsp14, nsp15 and orf6 function as potent interferon antagonists Emerg Microbes Infect.. PMID 32529952
- Stanley Perlman et al. (2009) Coronaviruses post-SARS: update on replication and pathogenesis Nat Rev Microbiol.. PMID 19430490
- Zhang X et al. Nucleocapsid protein of SARS-CoV activates interleukin-6 expression through cellular transcription factor NF-κB. Virology. PMID 17490702
- Blanco-Melo, D. et al. (2020) Imbalanced host response to SARS-CoV-2 drives development of COVID-19 Cell. PMID 32416070
- Huang, C. et al. (2020) Clinical features of patients infected with 2019 novel coronavirus in Wuhan, China Lancet. PMID 31986264
- Addetia, A. et al. (2020) SARS-CoV-2 ORF6 disrupts nucleocytoplasmic transport through interactions with Rae1 and Nup98 bioRxiv. DOI 10.1101/2020.08.03.234559
- Carsetti R et al. (2020) Different Innate and Adaptive Immune Responses to SARS-CoV-2 Infection of Asymptomatic, Mild, and Severe Cases. Front Immunol. PMID 33391280
- Zheng Y. et al. (2020) Severe acute respiratory syndrome coronavirus 2 (SARS-CoV-2) membrane (M) protein inhibits type I and III interferon production by targeting RIG-I/MDA-5 signaling bioRxiv. PMID 33372174
- Taefehshokr N et al. (2020) Covid-19: Perspectives on Innate Immune Evasion. Front Immunol. PMID 33101306
- Gordon DE et al. (2020) A SARS-CoV-2 protein interaction map reveals targets for drug repurposing. Nature. PMID 32353859